L-proline biosynthesis in Heliobacterium modesticaldum (strain ATCC 51547 / Ice1)

Class: Amino-acid biosynthesis

Sub-pathway: L-glutamate 5-semialdehyde from L-glutamate
Step 2 of 2: Gamma-glutamyl phosphate reductase, gene proA (Helmi_26060), UniProt B0TBV8, EC 1.2.1.41
  L-glutamate 5-semialdehyde + phosphate + NADP(+) = L-glutamyl 5-phosphate + NADPH + H(+) [RHEA:19541]
  Location: Cytoplasm
  Evidence for the pathway: by sequence model
